Oligosaccharide biosynthetic process, ABO blood group B-like antigen 2 (Mouse)
Organism: Mus musculus
Type: Gene Ontology causal activity model
Gene products: Abo, Fut1

Activities in causal order:
1. fucosyltransferase activity, enabled by Fut1 [PMID 11713270]
   occurs in: Golgi apparatus [PMID 11713270]
   part of: oligosaccharide biosynthetic process [PMID 11713270]
   provides input for step 2 (Abo fucosylgalactoside 3-alpha-galactosyltransferase activity)
2. fucosylgalactoside 3-alpha-galactosyltransferase activity, enabled by Abo [PMID 11278752]
   occurs in: Golgi apparatus [PMID 31172184]
   part of: oligosaccharide biosynthetic process [PMID 11278752]